Organism: Saccharomyces cerevisiae S288C
Assembly: Homodimer

Components:
- glutathione (CHEBI:16856), 2 copies
- di-mu-sulfido-diiron(2+) (CHEBI:33737), 1 copy
- GRX3 (Monothiol glutaredoxin-3, UniProt Q03835), 2 copies

Evidence: biological system reconstruction evidence based on paralogy evidence used in manual assertion (ECO:0005546)
References: PMID 32910989, PMID 19715344, PMID 27951647

Complex: GRX3 iron-sulfur cluster assembly homodimer complex
Complex Portal accession: CPX-6924
Also called: GRX3 Fe-S cluster assembly complex; Monothiol iron-sulfur assembly complex, GRX3; Class II iron-sulfur assembly complex, GRX3

Reversibly binds [2Fe-2S] clusters and appears to play a role in Fe-S cluster assembly and trafficking, and in transferring an intact [2Fe-2S] cluster to an apo acceptor protein. Active in the nucleo-cytoplasmic compartments.

Gene Ontology: cytoplasm (GO:0005737); iron-sulfur cluster assembly complex (GO:1990229); iron-sulfur cluster assembly (GO:0016226); nucleus (GO:0005634); intracellular iron ion homeostasis (GO:0006879)